Reaction: H2O + O2 + 6-Deoxypenciclovir <-> H2O2 + 8-Oxo-6-deoxypenciclovir (SABIO-RK)

Oryctolagus cuniculus: aldehyde oxidase (EC 1.2.3.1), AOX1 (P80456). Source: In vitro oxidation of famciclovir and 6-deoxypenciclovir by aldehyde oxidase from human, guinea pig, rabbit, and rat liver (PMID 9224775).
  6-Deoxypenciclovir + O2 + H2O => H2O2 + 8-Oxo-6-deoxypenciclovir; tissue liver; rate law Michaelis-Menten; pH 7, 37 °C; Km(6-Deoxypenciclovir) 0.00032 M, Vmax 1.517e-06 mol s^-1 g^-1